Pathway figure: The structural equation model (SEM)
Paper: Network-based analysis of the sphingolipid metabolism in hypertension. Mogens Fenger, et al. Front Genet. 2015;6:84. PMC4349157, F2
Possible Homo sapiens genes, matched automatically to the figure's text: APOA2, APOE, CLU, ALB, LDLR, APOA1, INSR

Caption: The structural equation model (SEM). A simplified cartoon of the principal behind structural equation modeling (SEM). Here a cell is influenced by several “environmental” factors e.g., insulin (Ins) which induce a response in the cellular regulatory network cascade. The effect of this signal transduction is to induce or inhibit transcription of genes or genetic regulatory structures (Genomics). In addition, the signaling may directly influence the functionality of effector networks e.g., by promoting phosphorylation of effector proteins in all resulting in regulation of the blood pressure. In real life the pathway from the external factors to the ultimate response is much more complex as several cell types are involved in the local process (the vessel) and several tissues or organs will be involved (e.g., fatty acids generated in the liver) in a complex interactive network. The entire system is formulated by a complex set of matrix formulated regression algorithms, which may be proximal to the processes we actually can obtain information above or just by summary expressions. The subpopulations are then defined by simultaneous optimizing the SEM and the latent class (or rather latent profile) defining the population structure. A detailed account can be found in Muthen and Muthen (); Fenger (, ); Fenger et al. ().
